Isoleucine
Azumapecten farreri, Comparative Toxicogenomics Database, MeSH D007532

Effects on cell and tissue processes:
- [sodium arsenate affects amino acid metabolic process] which results in decreased abundance of Isoleucine, in Gills (PMID 36459772)
